Caption: Regulatory systems governing bacterial cell wall peptidoglycan synthesis. (a) Gram-positive regulatory network: Alternative σ factors (σ*) replace the σA subunit within the RNAP holoenzyme complex, altering transcriptional activity and directing the expression of specific gene sets. (b) Gram-negative regulatory network: The stringent starvation protein SspA interacts with the σ70-RNAP complex to modulate transcriptional responses. (c) Two-component signaling pathway: The system comprises a histidine kinase (HK) and a response regulator (RR) that function through a “signal detection-phosphoryl transfer-gene regulation” cascade. (d) sRNA-mediated regulation: Non-coding small RNAs (sRNAs) influence cellular processes by modulating target gene expression at the post-transcriptional level, thereby contributing to the control of peptidoglycan metabolism
Paper: Multilevel Regulation of Peptidoglycan Dynamics in Bacteria: From Molecular Mechanisms to Applied Perspectives. Chang Dong, et al. Biomolecules. 2026 May;16(5). PMC13204101, F3
Pathway figure: Regulatory systems governing bacterial cell wall peptidoglycan synthesis
